MTHFD2
Organism: Homo sapiens
Identifier: P13995
Protein name: Bifunctional methylenetetrahydrofolate dehydrogenase/cyclohydrolase, mitochondrial

Regulation collected from pathway and interaction resources:
AR (Androgen receptor) regulates transcription of MTHFD2 [HTRIdb; PMID 20610535]
NFE2L2 (Nuclear factor erythroid 2-related factor 2) induces transcription of MTHFD2 [SIGNOR; PMID 22789539]
hsa-miR-22-3p targets the mRNA of MTHFD2 [miRTarBase; PMID 37799388]
hsa-miR-9 targets the mRNA of MTHFD2 [miRTarBase; PMID 37799388]

Intercellular roles and location: ecm, extracellular, intracellular